Transcription factor: Hcfc1 (host cell factor C1)
Species: Mus musculus
Database: TRRUST v2
Content: regulatory links found by sentence-based text mining and checked by hand

Targets, direction not stated (1):
- Rb1 (RB transcriptional corepressor 1): PMID 15966902
